# DPYSL5
Organism: Homo sapiens

Complexes listed under this subunit:
1. DPYSL5 x2 [PDB; PDB:4b90, PDB:4b91, PDB:4b92]